Organism: Caulobacter vibrioides (strain NA1000 / CB15N) (Caulobacter crescentus)

Sub-pathway: menaquinol from 1,4-dihydroxy-2-naphthoate
Step 2 of 2: Ubiquinone/menaquinone biosynthesis C-methyltransferase UbiE, gene ubiE (CCNA_03823), UniProt B8GVY5, EC 2.1.1.163, 2.1.1.201
  a 2-demethylmenaquinol + S-adenosyl-L-methionine = a menaquinol + S-adenosyl-L-homocysteine + H(+) [RHEA:42640]
  a 2-methoxy-6-(all-trans-polyprenyl)benzene-1,4-diol + S-adenosyl-L-methionine = a 5-methoxy-2-methyl-3-(all-trans-polyprenyl)benzene-1,4-diol + S-adenosyl-L-homocysteine + H(+) [RHEA:28286]
  Evidence for the pathway: by sequence model

Pathway: menaquinone biosynthesis (quinol/quinone metabolism) in Caulobacter vibrioides (strain NA1000 / CB15N) (Caulobacter crescentus).
